Relations of Homo sapiens LSS in Recon X, through Pathway Commons
These relations were computed from reaction records, so a cited paper may support only one of the underlying steps.

LSS catalyses a step that precedes the step catalysed by HADH [PMID 7946524, 11969204, 17925399, 17925400, 18830876, 18830877]; HSD17B10 [PMID 7946524, 11969204, 17925399, 17925400, 18830876, 18830877]; HSD17B4 [PMID 7946524, 11969204, 17925399, 17925400, 18830876, 18830877]; TUBA8 [PMID 7946524, 11969204, 17925399, 17925400, 18830876, 18830877].
LSS controls consumption of (S)-2,3-epoxysqualene [PMID 5918048, 8593458, 14766201, 17925399, 17925400, 18830876 and 1 more].
LSS controls production of lanosterol [PMID 5918048, 8593458, 14766201, 17925399, 17925400, 18830876 and 1 more].